Organism: Homo sapiens

Regulation collected from pathway and interaction resources:
- AKT1 (RAC-alpha serine/threonine-protein kinase) activates [this gene product] [SIGNOR; PMID 36797475]
- STK38 (Serine/threonine-protein kinase 38) activates [this gene product] [HPRD, PhosphoSite, REACH, SIGNOR, Sparser, iPTMnet; PMID 22445341]
- STK38L (Serine/threonine-protein kinase 38-like) acts on [this gene product] [HPRD, PhosphoSite, iPTMnet; PMID 23435566]
- Phosphorylation at Ser165 by AKT1 [SIGNOR; PMID 36797475]
- Phosphorylation at Ser288 by STK38 [HPRD, PhosphoSite, REACH, SIGNOR, Sparser; PMID 22445341]; STK38L [HPRD, PhosphoSite]
- Binding partners, no direction known: BANP [HINT, HuRI, IntAct; PMID 26871637, 32296183]; PLOD3 [HINT, IntAct; PMID 25910212, 25416956, 29892012]; RAB11A [DIP, HINT, IntAct; PMID 20308558, 26258637, 21273506]; RAB11FIP3 [DIP, HINT, IntAct; PMID 26258637]; RAB3A [HPRD, HuRI, SPIKE; PMID 7532276, 16189514]; RAB3D [HPRD, HuRI, SPIKE; PMID 7532276, 16189514]; RAB3IL1 [HINT, HPRD, IntAct, SPIKE; PMID 33961781, 16189514, 19060904, 25416956]; [this gene product] [DIP, HINT; PMID 26258637, 24072714, 29318657]; SSX2 [HINT, HPRD, IntAct, Lit-BM-17, SPIKE; PMID 12007189, 25416956, 16189514]; TRAPPC6A [HuRI, IntAct; PMID 25416956]

Intercellular roles and location: intracellular

Target: RAB3IP
Identifier: Q96QF0
Protein name: Rab-3A-interacting protein